Reaction: Lev-EIIA (MNXM12098) + HPr-His15-phosphate (MNXM4011) = Lev-EIIA-phosphate (MNXM12099) + HPr (MNXM3033)
Not balanced or not checked.

The same reaction in each source database:
- ModelSEED: HPr-His15-phosphate + Lev-EIIA = HPr + Lev-EIIA-phosphate

Names: rbs_388

Source identifiers: ModelSEED rxn11120
MetaNetX MNXR136494
